Reaction: IMP + 3-Pyridinealdehyde-NAD + H2O = XMP + 3-Pyridinealdehyde-NADH
Not balanced or not checked.
Compounds:
- IMP (MNXM1101868; chebi:58053), C10H11N4O8P, charge -2, SMILES O=C1NC=NC2=C1N=CN2[C@@H]1O[C@H](COP(=O)([O-])[O-])[C@@H](O)[C@H]1O
- 3-Pyridinealdehyde-NAD (MNXM166257; sabiorkM:26236)
- H2O (WATER; mnx:WATER), H2O, charge 0, SMILES [H]O[H]
- XMP (MNXM1104385; chebi:57464), C10H11N4O9P, charge -2, SMILES O=C1NC(=O)C2=C(N1)N([C@@H]1O[C@H](COP(=O)([O-])[O-])[C@@H](O)[C@H]1O)C=N2
- 3-Pyridinealdehyde-NADH (MNXM166258; sabiorkM:26235)

The same reaction in each source database:
- SABIO-RK: H2O + IMP + 3-Pyridinealdehyde-NAD+ = H+ + XMP + 3-Pyridinealdehyde-NADH

Names: IMP dehydrogenase
EC numbers: 1.1.1.205 (IMP dehydrogenase)
Source identifiers: SABIO-RK 11156
MetaNetX MNXR130284
